Relations of Homo sapiens IPO11 in Comparative Toxicogenomics Database, through Pathway Commons

IPO11 is affected by (-)-epigallocatechin 3-gallate [PMID 22079256]; 17beta-estradiol [PMID 31614463]; 2,2',4,4'-Tetrabromodiphenyl ether [PMID 31675489]; 2,3,7,8-tetrachlorodibenzodioxine [PMID 20702594, 22574217, 24680724]; 2,4-dibromophenyl 2,4,6-tribromophenyl ether [PMID 31675489]; 3,3',5,5'-tetrabromobisphenol A [PMID 31675489]; 4-phenylbutyric acid [PMID 14583596]; Manganese [PMID 17175027]; Resveratrol [PMID 23557933]; aflatoxin B1 [PMID 30157460]; aristolochic acid A [PMID 33212167]; atrazine [PMID 22378314]; benzo[a]pyrene [PMID 20106945, 21632981]; bisphenol A [PMID 31675489, 32981897]; calcitriol [PMID 16847355]; cobalt dichloride [PMID 19320972]; coumestrol [PMID 19167446]; decabromodiphenyl ether [PMID 31675489]; ethyl methanesulfonate [PMID 23649840]; formaldehyde [PMID 23649840]; ivermectin [PMID 32959892]; manganese(II) chloride [PMID 17175027]; methotrexate [PMID 24449571]; paracetamol [PMID 21420995, 26690555]; potassium chromate [PMID 22079256].
IPO11 is affected by sodium arsenite [PMID 22714537, 30528433]; trichostatin A [PMID 24935251]; triclosan [PMID 30510588]; urethane [PMID 28818685]; valproic acid [PMID 27188386, 29154799].